Organism: Paraburkholderia phytofirmans (strain DSM 17436 / LMG 22146 / PsJN) (Burkholderia phytofirmans)

Member: 7-cyano-7-deazaguanine synthase, gene queC (Bphyt_0317), UniProt B2T1L3, EC 6.3.4.20
  7-carboxy-7-carbaguanine + NH4(+) + 2 ATP => 7-cyano-7-carbaguanine + 2 AMP + 2 diphosphate + 2 H(+) [RHEA:27982]
  7-carboxy-7-carbaguanine + ATP + H(+) => 7-carboxyadenylyl-7-carbaguanine + diphosphate [RHEA:85175]
  7-carboxyadenylyl-7-carbaguanine + NH4(+) => 7-amido-7-carbaguanine + AMP + 2 H(+) [RHEA:85179]
  7-amido-7-carbaguanine + ATP => 7-iminomethyladenylyl-7-carbaguanine + diphosphate [RHEA:85183]
  7-iminomethyladenylyl-7-carbaguanine => 7-cyano-7-carbaguanine + AMP + H(+) [RHEA:85187]
  Cofactors: Zn(2+)
  Evidence for the pathway: by sequence model

Pathway: 7-cyano-7-deazaguanine biosynthesis (purine metabolism) in Paraburkholderia phytofirmans (strain DSM 17436 / LMG 22146 / PsJN) (Burkholderia phytofirmans).
